One subsystem of iCN900, a genome-scale metabolic model of Clostridioides difficile 630: 6 reactions and 3 genes.

1. NOR_syn_2
   Oxidized ferredoxin + H2O + Ammonium <=> Reduced ferredoxin + H+ + Nitrite  (cytosol)
   Genes: CD630_24310

2. NAR_syn_2
   Oxidized ferredoxin + H2O + Nitrite <=> Reduced ferredoxin + 2 H+ + Nitrate  (cytosol)
   Genes: CD630_21790

3. Nitrate reductase (NADH), EC 1.7.1.2, 1.7.1.1
   H+ + Nicotinamide adenine dinucleotide - reduced + Nitrate => H2O + Nicotinamide adenine dinucleotide + Nitrite  (cytosol)
   Genes: CD630_21790

4. NTRIRy_1
   H+ + Nicotinamide adenine dinucleotide phosphate - reduced + Nitrite => H2O + Nicotinamide adenine dinucleotide phosphate + Ammonium  (cytosol)
   Genes: CD630_24310

5. Nitrite Reductase (NADH), EC 1.7.1.4, 1.7.1.15
   5 H+ + 3 Nicotinamide adenine dinucleotide - reduced + Nitrite => 2 H2O + 3 Nicotinamide adenine dinucleotide + Ammonium  (cytosol)
   Genes: CD630_24310

6. Hydroxylamine reductase, EC 1.7.99.1, 1.7.1.10
   2 H+ + Hydroxylamine + Nicotinamide adenine dinucleotide - reduced <=> H2O + Nicotinamide adenine dinucleotide + Ammonium  (cytosol)
   Genes: hcp

Subsystem: Nitrite metabolism